Relations of Homo sapiens 7alpha,12alpha-dihydroxycholest-4-en-3-one in HumanCyc, through Pathway Commons
The pairs below are inferred automatically from reactions and complexes. Any citations are for those, not for the pair itself.

7alpha,12alpha-dihydroxycholest-4-en-3-one is produced from 7alpha,12alpha-dihydroxy-5beta-cholestan-3-one; 7alpha-hydroxycholest-4-en-3-one [PMID 1400444, 10051404].